Phospholipid metabolism in Vibrio campbellii (strain ATCC BAA-1116)

Class: Lipid metabolism

Member: Phosphate acyltransferase, gene plsX (VIBHAR_02911), UniProt A7MZU7, EC 2.3.1.274
  a fatty acyl-[ACP] + phosphate = an acyl phosphate + holo-[ACP] [RHEA:42292]
  Location: Cytoplasm
  Function: Catalyzes the reversible formation of acyl-phosphate (acyl-PO(4)) from acyl-[acyl-carrier-protein] (acyl-ACP). This enzyme utilizes acyl-ACP as fatty acyl donor, but not acyl-CoA.
  Evidence for the pathway: by sequence model
Member: Glycerol-3-phosphate acyltransferase, gene plsY (VIBHAR_00854), UniProt A7MWQ0, EC 2.3.1.275
  an acyl phosphate + sn-glycerol 3-phosphate = a 1-acyl-sn-glycero-3-phosphate + phosphate [RHEA:34075]
  Location: Cell inner membrane; Multi-pass membrane protein
  Evidence for the pathway: by sequence model
